Relations of Homo sapiens COPS5 in PhosphoSitePlus, through Pathway Commons

COPS5 has its phosphorylation controlled by ATM [PMID 24710276, 31950832]; CHUK [PMID 31950832]; IKBKB [PMID 31950832]; MAPKAPK2 [PMID 34244488].